Curated chemical-gene interactions, Comparative Toxicogenomics Database
Organism: Rattus norvegicus

The compound affects the expression of protein:
- Gc, Gsn, Ptgs1, Selp (PMID 23533533)

Interactions in context:
- the compound affects the expression of and affects the secretion of CRP protein (PMID 20694780)
- [the compound co-treated with huanglian] affects the expression of and affects the secretion of CRP protein (PMID 20694780)
- the compound affects the expression of and affects the secretion of MMP9 protein (PMID 20694780)
- [the compound co-treated with huanglian] affects the expression of and affects the secretion of MMP9 protein (PMID 20694780)
- the compound affects the expression of and affects the secretion of PLAT protein (PMID 20694780)
- [the compound co-treated with huanglian] affects the expression of and affects the secretion of PLAT protein (PMID 20694780)
- the compound affects the expression of and affects the secretion of SELP protein (PMID 20694780)
- [the compound co-treated with huanglian] affects the expression of and affects the secretion of SELP protein (PMID 20694780)

Effects on cell and tissue processes:
- the compound affects calcium ion homeostasis, in Blood Platelets (PMID 23533533)

Compound: xiongshao (MeSH C528128)
